MNXR152614: 3-Hydroxyacyl ACP:CoA Transacylase

Reaction: (R)-Hydroxyhexanoyl-CoA + ACP = CoA + D-3-Hydroxyhexanoyl-[acp]
Not balanced or not checked.

The same reaction in each source database:
- ModelSEED rxn12757 (3-Hydroxyacyl ACP:CoA Transacylase; 3HAACOAT60): CoA + H+ + D-3-Hydroxyhexanoyl-[acp] = ACP + (R)-Hydroxyhexanoyl-CoA
